Styrylcarbinol (cpd01595) in ModelSEED biochemistry

formula C9H10O, charge 0, mass 134.0; SMILES OC/C=C/c1ccccc1; InChIKey OOCCDEMITAIZTP-QPJJXVBHSA-N

Synonyms: (2E)-3-phenylprop-2-en-1-ol; (E)-3-phenyl-2-propen-1-ol; (E)-cinnamyl alcohol; 3-Phenyl-2-propen-1-ol; Cinnamyl alcohol; cinnamic alcohol; cinnamyl alcohol

KEGG C02394; MetaCyc CINNAMYL-ALC; ChEBI 33227

Formed in:
- NADPH + H+ + Cinnamaldehyde <=> NADP + Styrylcarbinol (rxn02189, EC 1.1.1.195)
Consumed in:
- Acetyl-CoA + Styrylcarbinol <=> CoA + Cinnamyl acetate (rxn40266)